Iron-sulfur cluster biosynthesis in Pseudomonas putida (strain ATCC 47054 / DSM 6125 / CFBP 8728 / NCIMB 11950 / KT2440)

Class: Cofactor biosynthesis

Member: Cysteine desulfurase IscS, gene iscS (PP_0842), UniProt Q88PK8, EC 2.8.1.7
  (sulfur carrier)-H + L-cysteine = (sulfur carrier)-SH + L-alanine [RHEA:43892]
  Cofactors: pyridoxal 5'-phosphate
  Location: Cytoplasm
  Evidence for the pathway: by sequence model
